Organism: Homo sapiens

Regulation collected from pathway and interaction resources:
1. FOXP3 (Forkhead box protein P3) regulates transcription of [this gene product] [HTRIdb; PMID 20554955]

Intercellular roles and location: intracellular, transmembrane, transmembrane predicted

Target: HKDC1
Identifier: Q2TB90
Protein name: Hexokinase HKDC1